# MOSPD2
Organism: Homo sapiens
Identifier: Q8NHP6
Protein name: Motile sperm domain-containing protein 2

Regulation collected from pathway and interaction resources:
- Binding partners, no direction known: OSBPL1A [ELM, HINT, IntAct; PMID 29858488, 33124732]; STARD3 [HINT, IntAct; PMID 33124732, 29858488]; STARD3NL [ELM, IntAct; PMID 24105263, 29858488]

Intercellular roles and location: intracellular, transmembrane, transmembrane predicted